Vanucizumab (USAN/INN)
KEGG drug D11244

## Properties
Formula: C6529H10033N1733O2038S46
Exact mass: 146795.1871
Mol weight: 146885.98
Type: Peptide Bispecific antibody
Sequence: (Heavy chain) QVQLVQSGAE VKKPGASVKV SCKASGYTFT GYYMHWVRQA PGQGLEWMGW INPNSGGTNY AQKFQGRVTM TRDTSISTAY MELSRLRSDD TAVYYCARSP NPYYYDSSGY YYPGAFDIWG QGTMVTVSSA SVAAPSVFIF PPSDEQLKSG TASVVCLLNN FYPREAKVQW KVDNALQSGN SQESVTEQDS KDSTYSLSST LTLSKADYEK HKVYACEVTH QGLSSPVTKS FNRGECDKTH TCPPCPAPEL LGGPSVFLFP PKPKDTLMIS RTPEVTCVVV DVSHEDPEVK FNWYVDGVEV HNAKTKPREE QYNSTYRVVS VLTVLHQDWL NGKEYKCKVS NKALPAPIEK TISKAKGQPR EPQVCTLPPS RDELTKNQVS LSCAVKGFYP SDIAVEWESN GQPENNYKTT PPVLDSDGSF FLVSKLTVDK SRWQQGNVFS CSVMHEALHN HYTQKSLSLS PGK (heavy chain) EVQLVESGGG LVQPGGSLRL SCAASGYTFT NYGMNWVRQA PGKGLEWVGW INTYTGEPTY AADFKRRFTF SLDTSKSTAY LQMNSLRAED TAVYYCAKYP HYYGSSHWYF DVWGQGTLVT VSSASTKGPS VFPLAPSSKS TSGGTAALGC LVKDYFPEPV TVSWNSGALT SGVHTFPAVL QSSGLYSLSS VVTVPSSSLG TQTYICNVNH KPSNTKVDKK VEPKSCDKTH TCPPCPAPEL LGGPSVFLFP PKPKDTLMIS RTPEVTCVVV DVSHEDPEVK FNWYVDGVEV HNAKTKPREE QYNSTYRVVS VLTVLHQDWL NGKEYKCKVS NKALPAPIEK TISKAKGQPR EPQVYTLPPC RDELTKNQVS LWCLVKGFYP SDIAVEWESN GQPENNYKTT PPVLDSDGSF FLYSKLTVDK SRWQQGNVFS CSVMHEALHN HYTQKSLSLS PGK (Light chain) DIQMTQSPSS LSASVGDRVT ITCSASQDIS NYLNWYQQKP GKAPKVLIYF TSSLHSGVPS RFSGSGSGTD FTLTISSLQP EDFATYYCQQ YSTVPWTFGQ GTKVEIKRTV AAPSVFIFPP SDEQLKSGTA SVVCLLNNFY PREAKVQWKV DNALQSGNSQ ESVTEQDSKD STYSLSSTLT LSKADYEKHK VYACEVTHQG LSSPVTKSFN RGEC (light chain) QPGLTQPPSV SVAPGQTARI TCGGNNIGSK SVHWYQQKPG QAPVLVVYDD SDRPSGIPER FSGSNSGNTA TLTISRVEAG DEADYYCQVW DSSSDHYVFG TGTKVTVLSS ASTKGPSVFP LAPSSKSTSG GTAALGCLVK DYFPEPVTVS WNSGALTSGV HTFPAVLQSS GLYSLSSVVT VPSSSLGTQT YICNVNHKPS NTKVDKKVEP KSC (multichain; H22-H96, H156-H216, H236-l213, H242-h232, H245-h235, H277-H337, H383-H441, h22-h96, h150-h206, h226-L214, h267-h327, h373-h431, L23-L88, L134-L194, l22-l87, l137-l193)

## Efficacy
Antineoplastic

## Targets
ANGPT2
VEGFA

## Pathways of the targets
EGFR tyrosine kinase inhibitor resistance (hsa01521)
MAPK signaling pathway (hsa04010)
VEGF signaling pathway (hsa04370)

## Classification
Target-based classification of drugs > Cytokines and receptors > Cytokines > Growth factors (RTK-binding) > VEGFA
Target-based classification of drugs > Cytokines and receptors > Cytokines > Growth factors (RTK-binding) > ANGPT2

## Cross-references
CAS: 1448221-05-3
PubChem: 384585222
